MNXR118207: reaction in the MetaNetX namespace

Reaction: FADH2 (MNXM1105762) + a 2,3-dehydro-decanoyl-HmqF (MNXM97675) = FAD (MNXM1364149) + decanoyl-[acyl-carrier protein] (MNXM728616)
Not balanced or not checked.
Compounds:
- FADH2 (MNXM1105762; chebi:58307), C27H33N9O15P2, charge -2, SMILES CC1=CC2=C(C=C1C)N(C[C@H](O)[C@H](O)[C@H](O)COP(=O)([O-])OP(=O)([O-])OC[C@H]1O[C@@H](N3C=NC4=C3N=CN=C4N)[C@H](O)[C@@H]1O)C1=C(N2)C(=O)NC(=O)N1
- a 2,3-dehydro-decanoyl-HmqF (MNXM97675; metacycM:23-dehydro-decanoyl-HmqF-Proteins), C10H17OS*, charge 0, SMILES [*]SC(=O)C/C=C/CCCCCC
- FAD (MNXM1364149; chebi:57692), C27H33N9O15P2, charge 0, SMILES CC1=CC2=C(C=C1C)N(C[C@H](O)[C@H](O)[C@H](O)COP(=O)(O)OP(=O)(O)OC[C@H]1O[C@@H](N3C=NC4=C3N=CN=C4N)[C@H](O)[C@@H]1O)C1=NC(=O)NC(=O)C1=N2
- decanoyl-[acyl-carrier protein] (MNXM728616; chebi:4349), C10H19OS*, charge 0, SMILES [*]SC(=O)CCCCCCCCC
EC numbers: 1.3.8

The same reaction in each source database:
- MetaCyc RXN-13624: a decanoyl-HmqF protein + FAD + H+ => a 2,3-dehydro-decanoyl-HmqF + FADH2
